previtamin D(3)
organism not stated, Comparative Toxicogenomics Database, MeSH C025168

Previtamin D(3) analog binds to protein:
- VDR (PMID 12829710)

Effects on cell and tissue processes:
- previtamin D(3) analog results in increased cell differentiation (PMID 12829710)
- previtamin D(3) analog results in decreased cell population proliferation (PMID 12829710)
